Glycerophospholipid metabolism in Shewanella halifaxensis (strain HAW-EB4)

Class: Membrane lipid metabolism

Member: Glycerol-3-phosphate dehydrogenase [NAD(P)+], gene gpsA (Shal_0046), UniProt B0TLE9, EC 1.1.1.94
  dihydroxyacetone phosphate + NADH + H(+) => sn-glycerol 3-phosphate + NAD(+) [RHEA:11092]
  dihydroxyacetone phosphate + NADPH + H(+) => sn-glycerol 3-phosphate + NADP(+) [RHEA:11096]
  Location: Cytoplasm
  Evidence for the pathway: by sequence model
